SynGO synapse annotation of Nrxn1
GO-CAM causal activity model. Organism: Mus musculus.
Rationale: *It is known that neurexins (Nrxs) proteins participate in the synapse assembly process (we can find some related SynGo annotations for Nrx1-alfa (ID 894) / beta (ID900)) and one of their postsynaptic ligands are LRRTMs proteins. In this paper, it is shown that Nrx1-gamma is a novel presynaptic organizer and interacts with LRRTM3/4 through the heparan sulfate (HS) Nrx domain. -In Fig 5 (D-E), we can observe in hippocampal neurons how LRRTM4 binds to Nrx1-gamma but not to Nrx1-gamma with the HS site at serine 316 mutated to alanine (indicated like "delta-HS" in the paper). In Fig 5 (G-H) using a COS7-neuron co-culture assay with a silencing for Nrxs (shNrx neurons), it is determined that the overexpression of Nrx1-gamma restores the synaptogenic activity of LRRTM3 and 4, but not LRRTM1 and 2, which is observed through of a higher Synapsin clustering. Also, in Fig 5F it is shown a co-immunoprecipitation of LRRTM4/3 with Nrx1-gamma (in absence of heparinase treatment) indicating the role of this Nrx1 as an endogenous transsynaptic partner. In Fig 6, it is suggested a reduction in the number of excitatory synapse in dentate gyrus granule cells (where LRRTM3/4 are highly located) with Nrx1-gamma silenced. -In Fig 8 (J-K), we can see in an "in vivo" model how the disruption of LRRTM4-Nrxs interaction alters the synaptic function. In this case, they use a knockin mouse mimic Mutation5 (described in Fig2 of this paper, it consists of the mutation of 2 residues of arginine and lysine to alanine for LRRTM4 sequence and results in an alteration of LRRTM4-NRxs binding through HS site). From synaptosomes of this Lrrtm4 RK-RI mouse, they observe a lower LRRTM4-Nrxs co-immunoprecipitation (for alfa, beta, and gamma) than in WT mice. Note: In Fig 5A and FigS5, it is shown that Nrx1-gamma has an HS modification site like alfa/beta transcripts and that this protein is expressed in the neuronal surface.. Experimental description: Mouse C57BL/6J from Jackson Laboratory and Mouse Lrrtm4 RK-KI generated in this paper. Monkey COS7 cells from ATCC

Annotated activities:
1. activity of Nrxn1 [PMID 31995730]
   part of: synapse assembly (occurs in glutamatergic synapse (part of hippocampal formation)) [PMID 31995730]

Gene products: Nrxn1